# fdps-1, Protein FDPS-1 (Caenorhabditis elegans)

Lipid-related gene in the LIPID MAPS Proteome Database (LMP007789). Gene ID 173075. UniProt O62336.

Synonyms: CELE_R06C1.2
Similarity: Belongs to the FPP/GGPP synthase family.
GO function: transferase activity (IEA)
GO process: isoprenoid biosynthetic process (IEA)
Domains: Isoprenoid synthase domain; Polyprenyl synthetase